Pathway figure: Ethanol-mediated changes in PKCE activities
Paper: Ethanol-Induced Changes in PKCε: From Cell to Behavior. Rashidi M. Pakri Mohamed, et al. Front Neurosci. 2018;12:244. PMC5907685, F1

Caption: Signaling pathway of ethanol-mediated changes in PKCε activities (expression and translocation). Interaction of ethanol with GPCR results in generation of second messengers such as DAG and IP3. Long-term ethanol consumption upregulates cellular levels of basal PKCε and upstream kinases such as PI3K and mTORC2 which collectively increases phosohorylation of PKCε at S729. In DAG-dependent pathway, binding of DAG and RACK to mature PKCε translocates the kinase to distinct subcellular target sites to mediate downstream signaling pathways. In DAG-independent pathway, increase in DAG kinase activities causes generation of PA which could affect PKCε translocation via novel pathways. Once translocated, PKCε could affect downstream signaling through phosphorylation of numerous molecular targets which include GABAA, N-ethylmaleimide sensitif factor and mGlu5 which influence binge ethanol consumption. PKCε also causes internalization of mGlu5 surface receptors that could potentially reduce mGlu5 availability during abstinence.
